MNXR140613: reaction in the MetaNetX namespace

Reaction: O-[5-nitro-3-(oxidonitroso)-2-oxocyclohexylidenenitroso]oxidanidolate (MNXM1105895) = O-[5-(hydroxynitroso)-3-(oxidonitroso)-2-oxocyclohexylidenenitroso]oxidanidolate (MNXM147523)
Mass and charge balanced.
Compounds:
- O-[5-nitro-3-(oxidonitroso)-2-oxocyclohexylidenenitroso]oxidanidolate (MNXM1105895; metacycM:CPD-17572), C6H5N3O7, charge -2, SMILES O=C1C(=[N+]([O-])[O-])CC([N+](=O)[O-])CC1=[N+]([O-])[O-]
- O-[5-(hydroxynitroso)-3-(oxidonitroso)-2-oxocyclohexylidenenitroso]oxidanidolate (MNXM147523; metacycM:CPD-17570), C6H5N3O7, charge -2, SMILES O=C1C(=[N+]([O-])[O-])CC(=[N+]([O-])O)CC1=[N+]([O-])[O-]
EC numbers: 5.3.99

The same reaction in each source database:
- MetaCyc RXN-16311: O-[5-(hydroxynitroso)-3-(oxidonitroso)-2-oxocyclohexylidenenitroso]oxidanidolate <=> O-[5-nitro-3-(oxidonitroso)-2-oxocyclohexylidenenitroso]oxidanidolate
